NFE2 (nuclear factor (erythroid-derived 2), 45kDa)
Signalling relations curated in SPIKE. Organism: Homo sapiens.

- Interacts with: PHYHIP (IP) [PMID 16169070]; CREB3L1 (IP) [PMID 16189514]; NFE2L2 (IP) [PMID 16189514]; MAFG (IP) [PMID 16189514]